# 15-Cis-phytoene desaturase, chloroplastic/chromoplastic (15-cis-phytoene desaturase, chloroplastic/chromoplastic, PDS, UniProt Q07356)

Organism: Arabidopsis thaliana
EC: 1.3.5.5

## Reactions catalysed
2 Plastoquinone 9 + Phytoene => 2 plastoquinol-9 + Phytofluene
Phytoene + 2 Plastoquinone 9 => 15,9'-Di-cis-phytofluene + 2 plastoquinol-9
15,9'-Di-cis-phytofluene + 2 Plastoquinone 9 => 9,9',15-Tri-cis-zeta-carotene + 2 plastoquinol-9
Phytofluene + 2 Plastoquinone 9 => (9-cis,9'-cis)-7,7',8,8'-Tetrahydro-psi,psi-carotene + 2 plastoquinol-9

## Function
Converts phytoene into zeta-carotene via the intermediary of phytofluene by the symmetrical introduction of two double bonds at the C-11 and C-11' positions of phytoene with a concomitant isomerization of two neighboring double bonds at the C9 and C9' positions from trans to cis.